(10bS, 4aR)-normaritidine (cpd34142) in ModelSEED biochemistry

formula C16H20NO3, charge 1, mass 273.331; SMILES COc1cc2c(cc1O)C[NH+]1CC[C@]23C=C[C@H](O)C[C@@H]13; InChIKey TZTBAJFJEZRQCV-IUIKQTSFSA-O

MetaCyc CPD-19445

Consumed in:
- O2 + Reduced flavin + (10bS, 4aR)-normaritidine <=> 2 H2O + H+ + Crinine + Flavin (rxn40965)
- Acceptor + (10bS, 4aR)-normaritidine <=> Donor-H2 + (4aR,10bS)-noroxomaritidine (rxn43410)